GSH-prostaglandin A1
KEGG compound C11367
Also called: Glutathione-prostaglandin A1 conjugate; PGA1-GS

Properties:
  Formula: C30H49N3O10S
  Exact mass: 643.3139
  Mol weight: 643.7892

Cross-references:
  CAS: 61631-70-7
  PubChem: 13541
  ChEBI: 5548
  NIKKAJI: J2.774.220C
